Automatic matches of the figure's words to Homo sapiens gene names (unchecked): G6PD, TP53, MPC2, ATP5IF1, GLS, SLC1A5

Caption: Schematic summary of the responses on energy metabolic pathway reprogramming by genotoxic or non-genotoxic hepatocarcinogens in rat liver cells.
Paper: Differential responses on energy metabolic pathway reprogramming between genotoxic and non-genotoxic hepatocarcinogens in rat liver cells. Yuko Ito, et al. J Toxicol Pathol. 2019 Oct;32(4):261-274. PMC6831489, F5
Pathway figure: Schematic summary of the responses on energy metabolic pathway reprogramming by genotoxic or non-genotoxic hepatocarcinogens in rat liver cells
